Relations of Homo sapiens JMJD6 in PhosphoSitePlus, through Pathway Commons

JMJD6 controls phosphorylation of H2AX [PMID 27813335, 30185813, 31736361].